Gemfibrozil
Chlorocebus aethiops, Comparative Toxicogenomics Database, MeSH D015248

Interactions in context:
- Gemfibrozil binds to and results in increased activity of PPARA protein (PMID 16239165)
